A mathematical model

Component S1
  values: S1 = 1.89247 millimolar
  d(S1)/dtime = v8 - v9
Component S
  values: S = 2 millimolar
  S2 = S - S1
Component sul
  values: sul = 0.0128716 millimolar
  d(sul)/dtime = v1 - v2
Component aps
  values: aps = 0.0533662 millimolar
  d(aps)/dtime = v2 - v3
Component pap
  values: pap = 0.0827915 millimolar
  d(pap)/dtime = v3 - v4
Component hyd
  values: hyd = 0.159317 millimolar
  d(hyd)/dtime = v4 - (v5 + v17)
Component cys
  values: cys = 0.805118 millimolar
  d(cys)/dtime = v5 - v6
Component eth
  values: eth = 10.2525 millimolar
  d(eth)/dtime = v13 - v7
Component aco
  values: aco = 1.13936 millimolar
  d(aco)/dtime = v7 - (v8 + v15)
Component oxy
  values: oxy = 6.14655 millimolar
  d(oxy)/dtime = v10 - (v11A + v14)
Component A3_c
  values: A3_c = 1.57085 millimolar
  d(A3_c)/dtime = v16 - (v2 + v3 + v12)
Component A3_m
  values: A3_m = 1.83516 millimolar
  d(A3_m)/dtime = v11B - v16
Component A_c
  values: A_c = 2 millimolar
  A2_c = A_c - A3_c
Component A_m
  values: A_m = 2 millimolar
  A2_m = A_m - A3_m
Component N2
  values: N2 = 1.93362 millimolar
  d(N2)/dtime = 2 * v7 + 4 * v9 - (3 * v4 + v11A)
Component N
  values: N = 2 millimolar
  N1 = N - N2
Component oah
  values: oah = 5.57169 millimolar
  d(oah)/dtime = v15 - (v5 + v18)
Component v1
  values: v0 = 1.6 flux, n = 4, Kc = 0.1 millimolar
  v1 = v0 * f1
  f1 = (1 + (cys / Kc)^n)^(-1)
Component v2
  values: k2 = 0.2 second order rate constant
  v2 = k2 * sul * A3_c
Component v3
  values: k3 = 0.2 second order rate constant
  v3 = k3 * aps * A3_c
Component v4
  values: k4 = 0.2 second order rate constant
  v4 = k4 * pap * N2
Component v5
  values: k5 = 0.1 second order rate constant
  v5 = k5 * hyd * oah
Component v6
  values: k6 = 0.12 first order rate constant
  v6 = k6 * cys
Component v7
  values: k7 = 10 second order rate constant
  v7 = k7 * eth * N1
Component v8
  values: k8 = 10 second order rate constant
  v8 = k8 * aco * S2
Component v9
  values: k9 = 10 second order rate constant
  v9 = k9 * S1 * N1
Component v10
  values: v10 = 80 flux
Component v11A
  values: alpha = 0.1, m = 4, KH = 0.5 millimolar, k11 = 10 first order rate constant
  v11A = k11 * N2 * oxy * f2 / (alpha * N2 + oxy)
  f2 = (1 + (hyd / KH)^m)^(-1)
Component v11B
  values: KA = 1 millimolar
  v11B = 3 * v11A * A2_m / (KA + A2_m)
Component v12
  values: k12 = 5 first order rate constant
  v12 = k12 * A3_c
Component v13
  values: v13 = 4 flux
Component v14
  values: k14 = 10 first order rate constant
  v14 = k14 * oxy
Component v15
  values: k15 = 5 first order rate constant
  v15 = k15 * aco
Component v16
  values: k16 = 10 second order rate constant
  v16 = k16 * A3_m * A2_c
Component v17
  values: k17 = 0.02 first order rate constant
  v17 = k17 * hyd
Component v18
  values: k18 = 1 first order rate constant
  v18 = k18 * oah

This is Metabolic Oscillations in Saccharomyces cerevisiae (CellML model, repository ModelEngineering/ExplorerSB).

Publication: PMID 11423122

This model runs to reproduce published results in COR, OpenCell and PCEnv. The units are consistent throughout. This model currently reproduces Figure 2B, changing KH (to infinity) and f2 (to 1) will allow the model to reproduce Figure 2A. The initial conditions were estimated and the model run to steady state to yield precise values, changing any parameters will necessitate repeating this procedure.
ABSTRACT: Autonomous metabolic oscillations were observed in aerobic continuous culture of Saccharomyces cerevisiae. Experimental investigation of the underlying mechanism revealed that several pathways and regulatory couplings are involved. Here a hypothetical mechanism including the sulfate assimilation pathway, ethanol degradation and respiration is transformed into a mathematical model. Simulations confirm the ability of the model to produce limit cycle oscillations which reproduce most of the characteristic features of the system
The original paper reference is cited below:
Mathematical analysis of a mechanism for autonomous metabolic oscillations in continuous culture of Saccharomyces cerevisiae, Jana Wolf, Ho-Yong Sohn, Reinhart Heinrich and Hiroshi Kuriyama, 2001, FEBS Letters, 499, 230-234. PubMed ID: 11423122